# hydron
Type: chemical
Organism: Homo sapiens
Identifier: CHEBI:15378

Curated causal relations that act on it:
- CoQ-cytochrome c reductase-Mitochondrial respiratory chain complex III (complex: UQCRQ, UQCR11, MT-CYB, UQCRH, CYC1, UQCRB, UQCRC2, UQCRC1, UQCRFS1, UQCR10) up-regulates the quantity of hydron (chemical) by relocalization.
  Evidence (PMID 14977419; Homo sapiens): The bc1 complexes are intrinsic membrane proteins that catalyze the oxidation of ubihydroquinone and the reduction of cytochrome c in mitochondrial respiratory chains and bacterial photosynthetic and respiratory chains. The bc1 complex operates through a Q-cycle mechanism that couples electron transfer to generation of the proton gradient that drives ATP synthesis.
- Cytochrome c oxidase-Mitochondrial respiratory chain complex IV (complex: NDUFA4, MT-CO1, MT-CO2, MT-CO3, COX6C, COX8A, COX5B, COX6A1, COX4I1, COX7A2, COX6B1, COX7C, COX5A, COX7B) up-regulates the quantity of hydron (chemical) by relocalization.
  Evidence (PMID 10563795; Homo sapiens): Cytochrome c oxidase catalyzes the reduction of molecular oxygen to water, a process in which four electrons, four protons, and one molecule of oxygen are consumed. The reaction is coupled to the pumping of four additional protons across the membrane. According to the currently accepted concept, the pumping of all four protons occurs after the binding of oxygen to the reduced enzyme and is exclusively coupled to the last two electron transfer steps.
- NADH-ubiquinone oxidoreductase-Mitochondrial respiratory chain complex I (complex: NDUFS8, NDUFAB1, NDUFA1, NDUFS4, NDUFB5, NDUFB3, NDUFC1, NDUFA2, NDUFS5, NDUFS7, NDUFS2, NDUFS6, NDUFB1, NDUFS3, NDUFB6, NDUFA3, NDUFB4, NDUFB8, NDUFB2, NDUFA7, NDUFC2, NDUFA10, NDUFB10, MT-ND1, MT-ND2, MT-ND3, MT-ND4L, MT-ND4, MT-ND5, MT-ND6, NDUFB7, NDUFV2, NDUFS1, NDUFV1, NDUFA8, NDUFV3, NDUFA6, NDUFA5, NDUFA9, NDUFA11, NDUFB11, NDUFA13, NDUFA12, NDUFB9) up-regulates the quantity of hydron (chemical) by relocalization.
  Evidence (PMID 12231006; Homo sapiens): The energy-transducing NADH: quinone (Q) oxidoreductase (complex I) is the largest and most complicated enzyme complex in the oxidative phosphorylation system. Complex I is a redox pump that uses the redox energy to translocate H(+) (or Na(+)) ions across the membrane, resulting in a significant contribution to energy production. Complex I is located at an entry point of the electron transport chain and initiates electron transfer by oxidizing NADH and the electrons are transferred to a lipid-soluble electron carrier quinone (coenzyme Q) as an electron acceptor.
- GMPR (GMP reductase 1) down-regulates the quantity of hydron (chemical) by chemical modification.
  Evidence (PMID 33369428; Homo sapiens): The human GMPR enzyme maintains the intracellular balance between the adenine and guanine nucleotide pools. The chemical reaction of this enzyme proceeds by deamination and hydride transfer steps. In deamination, the thiol group of Cys186 reacts on C2 of 5GP to form an intermediate E-XMP. In the second step, nicotinamide moves adjacent to C2 of E-XMP to allow hydride ion transfer, resulting in the production of inosine-5′-monophosphate (IMP) (Figure S4).
- MAPDA (N6-Methyl-AMP deaminase) down-regulates the quantity of hydron (chemical) by chemical modification.
  Evidence (PMID 29884623; Homo sapiens): We show that Arabidopsis thaliana and human cells require an N6-mAMP deaminase (ADAL, renamed MAPDA) to catabolize N6-mAMP to inosine monophosphate in vivo by hydrolytically removing the aminomethyl group.
- SLC9A1 (Sodium/hydrogen exchanger 1) down-regulates the quantity of hydron (chemical) by relocalization.
  Evidence (PMID 31507243; Homo sapiens, neuron): Na+/H+ exchangers play pivotal roles in the control of cell and tissue pH by mediating the electroneutral exchange of Na+ and H+ across cellular membranes.
- SLC9A2 (Sodium/hydrogen exchanger 2) down-regulates the quantity of hydron (chemical) by relocalization.
  Evidence (PMID 31507243; Homo sapiens, neuron): Na+/H+ exchangers play pivotal roles in the control of cell and tissue pH by mediating the electroneutral exchange of Na+ and H+ across cellular membranes.
- SLC9A3 (Sodium/hydrogen exchanger 3) down-regulates the quantity of hydron (chemical) by relocalization.
  Evidence (PMID 31507243; Homo sapiens, neuron): Na+/H+ exchangers play pivotal roles in the control of cell and tissue pH by mediating the electroneutral exchange of Na+ and H+ across cellular membranes.
- SLC9A4 (Sodium/hydrogen exchanger 4) down-regulates the quantity of hydron (chemical) by relocalization.
  Evidence (PMID 31507243; Homo sapiens, neuron): Na+/H+ exchangers play pivotal roles in the control of cell and tissue pH by mediating the electroneutral exchange of Na+ and H+ across cellular membranes.
- SLC9A5 (Sodium/hydrogen exchanger 5) down-regulates the quantity of hydron (chemical) by relocalization.
  Evidence (PMID 31507243; Homo sapiens, neuron): Na+/H+ exchangers play pivotal roles in the control of cell and tissue pH by mediating the electroneutral exchange of Na+ and H+ across cellular membranes.
- SLC9A6 (Sodium/hydrogen exchanger 6) down-regulates the quantity of hydron (chemical) by relocalization.
  Evidence (PMID 31507243; Homo sapiens, neuron): Na+/H+ exchangers play pivotal roles in the control of cell and tissue pH by mediating the electroneutral exchange of Na+ and H+ across cellular membranes.
- SLC9A7 (Sodium/hydrogen exchanger 7) down-regulates the quantity of hydron (chemical) by relocalization.
  Evidence (PMID 31507243; Homo sapiens, neuron): Na+/H+ exchangers play pivotal roles in the control of cell and tissue pH by mediating the electroneutral exchange of Na+ and H+ across cellular membranes.
- SLC9A8 (Sodium/hydrogen exchanger 8) down-regulates the quantity of hydron (chemical) by relocalization.
  Evidence (PMID 31507243; Homo sapiens, neuron): Na+/H+ exchangers play pivotal roles in the control of cell and tissue pH by mediating the electroneutral exchange of Na+ and H+ across cellular membranes.
- SLC9A9 (Sodium/hydrogen exchanger 9) down-regulates the quantity of hydron (chemical) by relocalization.
  Evidence (PMID 31507243; Homo sapiens, neuron): Na+/H+ exchangers play pivotal roles in the control of cell and tissue pH by mediating the electroneutral exchange of Na+ and H+ across cellular membranes.